A lipid-related gene of Rattus norvegicus (LIPID MAPS Proteome Database).

KEGG pathways: GPI-anchor biosynthesis, core oligosaccharide; Glycosylphosphatidylinositol(GPI)-anchor biosynthesis; Metabolic pathways
Reactome pathways: Metabolism of proteins; Post-translational modification: synthesis of GPI-anchored proteins; Post-translational protein modification; Synthesis of glycosylphosphatidylinositol (GPI)
GO process: biosynthetic process (IEA)
GO component: endoplasmic reticulum membrane (IEA); glycosylphosphatidylinositol-N-acetylglucosaminyltransferase (GPI-GnT) complex (IEA)
Domains: Glycosyl transferase, family 1

Together, these records describe Piga, phosphatidylinositol glycan anchor biosynthesis, class A (Rattus norvegicus).